One subsystem of OptFlux repository model iCY1106, a genome-scale metabolic model of an organism that the file does not name: 24 reactions and 21 genes.

- water + acetyl coenzyme a + oxaloacetate ⇌ H+ + coenzyme a + citrate in the cytoplasm. citrate synthase (EC 2.3.3.1), encoded by (MA-320-43) or (MA-268-24).
- acetyl coenzyme a + water + oxaloacetate ⇌ coenzyme a + citrate + H+ in the mitochondrion. citrate synthase (EC 2.3.3.1), encoded by MA-268-24.
- acetyl coenzyme a + water + oxaloacetate ⇌ coenzyme a + H+ + citrate in the peroxisome. citrate synthase (EC 2.3.3.1), no gene assigned.
- citrate ⇌ isocitrate in the peroxisome. citrate hydroxymutase (EC 4.2.1.3), no gene assigned.
- isocitrate → glyoxylate + succinate in the peroxisome. Isocitrate lyase (EC 4.1.3.1), encoded by MA-334-421.
- glyoxylate + l-serine ⇌ 3-hydroxypyruvate + glycine in the peroxisome. serine-glyoxylate transaminase (EC 2.6.1.45), encoded by MA-139-237.
- (R)-Methylmalonyl-CoA ⇌ (S)-Methylmalonyl-CoA in the mitochondrion. methylmalonyl-CoA epimerase (EC 5.1.99.1), encoded by MA-073-615.
- adenosine 5'-triphosphate + hydrogencarbonate + propionyl-coa → orthophosphate + adenosine 5'-diphosphate + (S)-Methylmalonyl-CoA in the mitochondrion. propionyl-CoA carboxylase (EC 6.4.1.3), encoded by (MA-173-240) or (MA-173-241).
- adenosine 5'-triphosphate + hydrogencarbonate + propionyl-coa → adenosine 5'-diphosphate + orthophosphate + (S)-Methylmalonyl-CoA in the cytoplasm. propionyl-CoA carboxylase (EC 6.4.1.3), encoded by MA-173-240.
- (R)-Methylmalonyl-CoA ⇌ succinyl coenzyme a in the mitochondrion. methylmalonyl-CoA mutase (EC 5.4.99.2), encoded by MA-334-12.
- oxygen + glycolate → hydrogen peroxide + glyoxylate in the mitochondrion. (S)-2-hydroxy-acid oxidase (EC 1.1.3.15), encoded by MA-055-264.
- glyoxylate + l-serine ⇌ 3-hydroxypyruvate + glycine in the mitochondrion. serine-glyoxylate transaminase (EC 2.6.1.45), encoded by MA-139-237.
- l-serine + tetrahydrofolate ⇌ water + glycine + 5,10-methylenetetrahydrofolate in the mitochondrion. glycine hydroxymethyltransferase (EC 2.1.2.1), encoded by (MA-300-2) or (MA-153-598).
- oxygen + glycolate → glyoxylate + hydrogen peroxide in the peroxisome. (S)-2-hydroxy-acid oxidase (EC 1.1.3.15), encoded by MA-055-264.
- oxygen + glycolate → hydrogen peroxide + glyoxylate in the cytoplasm. (S)-2-hydroxy-acid oxidase (EC 1.1.3.15), encoded by MA-055-264.
- glyoxylate + l-serine ⇌ 3-hydroxypyruvate + glycine in the cytoplasm. serine-glyoxylate transaminase (EC 2.6.1.45), encoded by MA-139-237.
- nad+ + d-glycerate ⇌ H+ + NADH + 3-hydroxypyruvate in the cytoplasm. hydroxypyruvate reductase (EC 1.1.1.81, 1.1.1.79), encoded by (MA-182-48) or (MA-162-216).
- l-serine + tetrahydrofolate ⇌ water + glycine + 5,10-methylenetetrahydrofolate in the cytoplasm. glycine hydroxymethyltransferase (EC 2.1.2.1), encoded by MA-162-216.
- 2 hydrogen peroxide → 2 water + oxygen in the peroxisome. catalase/peroxidase (EC 1.11.1.6), encoded by (MA-067-63) or (MA-153-498).
- adenosine 5'-triphosphate + ammonia + l-glutamate → adenosine 5'-diphosphate + orthophosphate + l-glutamine in the cytoplasm. Glutamate-ammonia ligase (EC 6.3.1.2), encoded by (MA-101-637) or (MA-073-562) or (MA-090-352) or (MA-139-78).
- adenosine 5'-triphosphate + d-glycerate → H+ + adenosine 5'-diphosphate + 3-phospho-D-glycerate in the cytoplasm. glycerate kinase (EC 2.7.1.31), encoded by MA-055-256.
- 2 hydrogen peroxide → 2 water + oxygen in the mitochondrion. catalase/peroxidase (EC 1.11.1.6, 1.11.1.12), encoded by MA-153-498.
- 2 hydrogen peroxide → 2 water + oxygen in the cytoplasm. catalase/peroxidase (EC 1.11.1.6, 1.11.1.12), encoded by (MA-153-662) or (MA-067-63).
- nad+ + formate → NADH + carbon dioxide in the cytoplasm. Formate:NAD oxidoreductase (EC 1.2.2.1), no gene assigned.

Genes: MA-334-421, MA-320-43, MA-268-24, MA-073-615, MA-173-240, MA-173-241, MA-334-12, MA-055-264, MA-067-63, MA-153-498, MA-182-48, MA-162-216, MA-139-237, MA-101-637, MA-073-562, MA-090-352, MA-139-78, MA-300-2, MA-153-598, MA-055-256, MA-153-662

Subsystem: Carbohydrate Metabolism:Glyoxylate and dicarboxylate metabolism